SAMHD1-mediated dNTP degradation
KEGG network element N01573, Homo sapiens
Type: Reference

Definition:
SAMHD1 -| dNTP

Steps:
1) SAMHD1 inhibits dNTP (Deoxynucleoside triphosphate).

Metabolites:
* Deoxynucleoside triphosphate (C00677)

Genes:
* SAMHD1; SAM and HD domain containing deoxynucleoside triphosphate triphosphohydrolase 1 (GeneID 25939)

Network maps:
* CGAS-STING signaling (nt06520)

References:
* Santa P et al. The Role of Nucleases and Nucleic Acid Editing Enzymes in the Regulation of Self-Nucleic Acid Sensing. Front Immunol 12:629922 (2021) doi:10.3389/fimmu.2021.629922
* Coggins SA et al. SAMHD1 Functions and Human Diseases. Viruses 12:382 (2020) doi:10.3390/v12040382
* Crow YJ and Stetson DB. The type I interferonopathies: 10 years on. Nat Rev Immunol 22:471-483 (2022) doi:10.1038/s41577-021-00633-9
